diacylglycerol biosynthesis (PUFA enrichment in oilseed)

Source: MetaCyc pathway diagram

Processes:
1. a 1,2-diacyl-sn-glycerol + a phosphatidylcholine => a 1,2-diacyl-sn-glycerol + a phosphatidylcholine
   catalysed by: phosphatidylcholine:diacylglycerol cholinephosphotransferase
2. CMP + a phosphatidylcholine + H+ <=> a 1,2-diacyl-sn-glycerol + CDP-choline
   catalysed by: aminoalcoholphosphotransferase (inhibited by CMP, Ca2+); cholinephosphotransferase 1 (needs or is activated by a phospholipid, Mg2+) (inhibited by CMP, octyl β-D-glucopyranoside, decylglucoside); aminoalcoholphosphotransferase (inhibited by Ca2+, CMP); CDP-choline:1,2-diacylglycerol cholinephosphotransferase (inhibited by CDP-choline, CDP-ethanolamine); CDP-choline:1,2-diacylglycerol cholinephosphotransferase; TDE_0021; hCEPT1 [endoplasmic reticulum membrane]

Identifier: PWY-6804
